Category: colon cancer;lung cancer
Organism: Homo sapiens
Source: CancerGeneCensus, tumour types somatic

Members (2):
1. LEPROTL1, USP44